Candidate Homo sapiens genes, from OCR of the figure and alias matching: CASR, FFAR2, FFAR4, RAMP1, GIPR, GIP, SCTR, SON

Caption: Schematic overview of the 7TM receptors judged to be either stimulating (in green to the right) or inhibiting (red or orange to the left and top) ghrelin secretion directly on the ghrelin cell. The main signaling pathway (Gαs or Gαi) employed by each of the receptors in the ghrelin cell is indicated inside the receptor in black. Figure taken from Engelstoft et al., Mol Metab. 2013 .
Paper: Ghrelin. T.D. Müller, et al. Mol Metab. 2015 Jun;4(6):437-460. PMC4443295, Figure 4
Pathway figure: Schematic overview of the 7TM receptors judged to be either stimulating (in green to the right) or inhibiting (red or orange to the left and top) ghrelin secretion directly on the ghrelin cell
